Organism: not recorded
EC: 6.3.3.2

## Reactions catalysed
Adenosine triphosphate + N5-Formyl-THF => Adenosine diphosphate + 5,10-Methenyltetrahydrofolic acid + Phosphate

Enzyme or complex: 5-formyltetrahydrofolate cyclo-ligase (Mthfs, UniProt Q5M9F6)